ANXA1 (Homo sapiens): relations recorded in PhosphoSitePlus

ANXA1 has its phosphorylation controlled by ABL1 [PMID 2457390, 16052208, 18180459, 20007894, 20190765, 20562096 and 8 more]; EGFR [PMID 2457390, 16052208, 18180459, 20007894, 20190765, 20562096 and 8 more]; PRKACA [PMID 2457390, 21712546]; PRKCA [PMID 2457390, 11482905, 19428336, 19625660, 24782913, 27634935 and 2 more]; PRKCB [PMID 19428336]; SRC [PMID 2457390, 16052208, 18180459, 20007894, 20190765, 20562096 and 8 more]; TRPM7 [PMID 15485879, 20068231, 21280599, 21406692, 22424773, 25278378 and 1 more].
ANXA1 has its state changed by TRPM7 [PMID 1309948, 2457808, 2844759, 5961668, 6218823, 8107964 and 59 more].